Organism: Paraburkholderia phytofirmans (strain DSM 17436 / LMG 22146 / PsJN) (Burkholderia phytofirmans)

Sub-pathway: riboflavin from 2-hydroxy-3-oxobutyl phosphate and 5-amino-6-(D-ribitylamino)uracil
Step 1 of 2: 6,7-dimethyl-8-ribityllumazine synthase, gene ribH (Bphyt_3102), UniProt B2T6D0, EC 2.5.1.78
  (2S)-2-hydroxy-3-oxobutyl phosphate + 5-amino-6-(D-ribitylamino)uracil = 6,7-dimethyl-8-(1-D-ribityl)lumazine + phosphate + 2 H2O + H(+) [RHEA:26152]
  Evidence for the pathway: by sequence model

Pathway: riboflavin biosynthesis (cofactor biosynthesis) in Paraburkholderia phytofirmans (strain DSM 17436 / LMG 22146 / PsJN) (Burkholderia phytofirmans).
